Candidate Homo sapiens genes, from OCR of the figure and alias matching: BRCA2, ATR, XRCC1, TP53, RB1, TRIP12, CCND1, RAD51, RNF168

Caption: The HPV oncogene E6 inhibits DNA damage response and DNA damage repair via inhibition of TP53, Tip50 and XRCC1. E7 inhibits RB1 to impair the non-homologous end joining repair pathway as well as to activate p16 which impairs homologous repair. Genes colored in orange represent HPV viral oncogenes. Genes colored in yellow represent cellular genes/pathways involved in DNA repair that are direct HPV oncogene targets. Genes colored in green represent cellular genes/pathways involved in DNA repair that are indirect HPV oncogene targets. Created with BioRender.com.
Paper: Biology of the radio- and chemo-responsiveness in HPV malignancies. Michael T. Spiotto, et al. Semin Radiat Oncol. ;31(4):274-285. PMC8689584, F2
Pathway figure: The major DNA damage repair pathways impaired in HPV-positive cancers
